CDO1 (Homo sapiens): relations recorded in Comparative Toxicogenomics Database
This database curates links between chemicals and genes. Its gene-to-gene pairs are inferred by rule, often only because both genes are linked to the same chemical, so the cited papers may not show a direct effect.

CDO1 has its expression controlled by ESR2 [PMID 19059307]; INS [PMID 28628672]; PPARA [PMID 19710929].
CDO1 is affected by 17beta-estradiol [PMID 19484750, 20106945, 32145629]; 3-isobutyl-1-methyl-7H-xanthine [PMID 28628672]; 4-octylphenol [PMID 16223563]; CGP 52608 [PMID 28238834]; Diisodecyl phthalate [PMID 16223563]; O-methyleugenol [PMID 32234424]; aflatoxin B1 [PMID 20106945, 27153756]; arsenite(3-) [PMID 23974009]; benzo[a]pyrene [PMID 19770486, 21632981, 26238291, 27901495, 32234424]; beta-naphthoflavone [PMID 32858204]; bis(2-ethylhexyl) phthalate [PMID 16223563]; cyclosporin A [PMID 20106945, 23830897, 25562108]; dexamethasone [PMID 25047013, 28628672]; dicrotophos [PMID 28302478]; fulvestrant [PMID 31601247]; indometacin [PMID 28628672]; methylisothiazolinone [PMID 31629900]; nickel sulfate [PMID 22714537]; paracetamol [PMID 21420995]; pirinixic acid [PMID 19710929]; quercetin [PMID 21632981]; quinolin-8-ol [PMID 21632981]; raloxifene hydrochloride [PMID 19059307]; sodium arsenite [PMID 29301061, 29361514]; succimer [PMID 26378955].
CDO1 is affected by sunitinib [PMID 31533062]; tamoxifen [PMID 19059307]; tunicamycin [PMID 22378314]; valproic acid [PMID 15901671, 23179753, 27188386, 29154799].
CDO1 is in a complex with RORA.